Reactions and enzymes of one metabolic pathway
1. ATP + 4-coumarate + CoA = AMP + diphosphate + 4-coumaroyl-CoA
   enzyme: 4-coumarate-CoA ligase (EC 6.2.1.12) [Arabidopsis thaliana 4CL1, 4CL2, 4CL3, 4CL4, 4CLL1, 4CLL2, 4CLL3, 4CLL6, 4CLL8]; medium-chain acyl-CoA ligase (EC 6.2.1.2) [Homo sapiens ACSM2A, ACSM2B, ACSF2, ACSL3, ACSL6, ACSM1, ACSM3, ACSM4, ACSM5, ACSM6; Mus musculus Acsf2, Acsl3, Acsl6, Acsm1, Acsm2, Acsm3, Acsm4, Acsm5; Arabidopsis thaliana AAE11, AAE7]; phenylacetate-CoA ligase (EC 6.2.1.30) [Escherichia coli K-12 paaK]
   note: natural substrates
   ids: KEGG R01616; MetaCyc 4-COUMARATE--COA-LIGASE-RXN; SABIO-RK 1761; BRENDA BR63
2. benzoyl-CoA + oxidized 2[4Fe-4s] ferredoxin + H2O = 4-hydroxybenzoyl-CoA + reduced 2[4Fe-4s] ferredoxin + H+
   enzyme: 4-hydroxybenzoyl-CoA reductase (EC 1.1.7.1)
   note: natural substrates, generic, protein
   ids: MetaCyc OHBENZCOARED-RXN
3. (E)-4-coumaroyl-CoA + H2O = 3S-(4-hydroxyphenyl)-3-hydroxy-propanoyl-CoA
   enzyme: no enzyme assigned
   note: natural substrates
   ids: MetaCyc RXN-11244
4. 3S-(4-hydroxyphenyl)-3-hydroxy-propanoyl-CoA = 4-hydroxybenzaldehyde + acetyl-CoA
   enzyme: no enzyme assigned
   note: natural substrates
   ids: MetaCyc RXN-13392
5. 4-hydroxybenzaldehyde + NAD+ + H2O = 4-hydroxybenzoate + NADH + H+
   enzyme: benzaldehyde dehydrogenase (NAD+) (EC 1.2.1.28) [Homo sapiens ALDH1A1, ALDH1B1, ALDH3A1, ALDH3B1; Mus musculus Aldh1a1, Aldh1b1, Aldh3a1, Aldh3b1; Bacillus subtilis subsp. subtilis str. 168 yfmT]; aryl-aldehyde dehydrogenase (EC 1.2.1.29); aldehyde dehydrogenase (NAD+) (EC 1.2.1.3) [Homo sapiens ALDH1A1, ALDH1B1, ALDH3A2, ALDH3B2, ALDH7A1, ALDH9A1, ALDH2; Mus musculus Aldh1a1, Aldh1a7, Aldh1b1, Aldh3a2, Aldh3b2, Aldh3b3, Aldh7a1, Aldh9a1, Aldh2; Saccharomyces cerevisiae S288C ALD2, ALD3, HFD1; Arabidopsis thaliana ALDH22A1, ALDH2B4, ALDH2B7, ALDH2C4, ALDH3F1, ALDH3H1, ALDH3I1, ALDH7B4; Bacillus subtilis subsp. subtilis str. 168 ywdH, aldX, dhaS, aldY]; 4-hydroxybenzaldehyde dehydrogenase (NAD+) (EC 1.2.1.64) [Saccharomyces cerevisiae S288C HFD1]; salicylaldehyde dehydrogenase (EC 1.2.1.65); vanillin dehydrogenase (EC 1.2.1.67) [Bacillus subtilis subsp. subtilis str. 168 yfmT]; 4-hydroxybenzaldehyde dehydrogenase (NADP+) (EC 1.2.1.96)
   note: natural substrates
   ids: KEGG R01293; MetaCyc HYDROXYBENZALDEHYDE-OXIDATION-NAD-RXN,RXN-13394_WOP; SABIO-RK 1508; BRENDA BR29420
6. 4-hydroxybenzaldehyde + NADP+ + H2O = 4-hydroxybenzoate + NADPH + 2 H+
   enzyme: aldehyde dehydrogenase (NADP+) (EC 1.2.1.4) [Saccharomyces cerevisiae S288C ALD5, ALD6; Escherichia coli K-12 aldB]; aldehyde dehydrogenase [NAD(P)+] (EC 1.2.1.5) [Homo sapiens ALDH3A1, ALDH3B1; Mus musculus Aldh3a1, Aldh3b1; Saccharomyces cerevisiae S288C ALD4]; vanillin dehydrogenase (EC 1.2.1.67) [Bacillus subtilis subsp. subtilis str. 168 yfmT]; benzaldehyde dehydrogenase (NADP+) (EC 1.2.1.7) [Homo sapiens ALDH3A1, ALDH3B1; Mus musculus Aldh3a1, Aldh3b1]; 4-hydroxybenzaldehyde dehydrogenase (NADP+) (EC 1.2.1.96)
   note: natural substrates
   ids: KEGG R01294; MetaCyc HYDROXYBENZALDEHYDE-OXIDATION-NADP-RXN,RXN-13394; SABIO-RK 1509; BRENDA BR51337
7. ATP + 4-hydroxybenzoate + CoA = AMP + diphosphate + 4-hydroxybenzoyl-CoA
   enzyme: 4-hydroxybenzoate-CoA ligase (EC 6.2.1.27) [Arabidopsis thaliana 4CLL6]
   note: natural substrates
   ids: KEGG R01300; MetaCyc 4-HYDROXYBENZOATE--COA-LIGASE-RXN; SABIO-RK 1515; BRENDA BR48381
Gene names in square brackets are Swiss-Prot proteins with that EC number.

Pathway: 4-coumarate degradation (anaerobic) (MetaCyc pathway; reactions matched in BKMS-react)